Pathway figure: Bone metabolism by bile acids through FXR and Wnt/Beta-catenin signaling pathways
Paper: Multi-omics reveals circadian regulation of bone homeostasis by gut microbiota metabolites: mechanisms and chronotherapeutic implications. Mingdong Liu, et al. Front Immunol. 2026 May 28;16(NA). PMC13260651, F3
Candidate Homo sapiens genes, from OCR of the figure and alias matching: CTNNB1, RUNX2, ALPL

Caption: Regulation of bone metabolism by bile acids through FXR and Wnt/β-catenin signaling pathways. Bile acids (e.g., CDCA) and synthetic agonists like GPA activate the Farnesoid X receptor (FXR) pathway. This upregulates the expression of RUNX2/OSX/ALPL, enhancing alkaline phosphatase activity and mineralization. Concurrently, bile acids enhance Wnt/β-catenin signaling via TCF1/TAZ and the non-canonical JNK pathway, further driving BM-MSCs toward osteogenesis and inhibiting adipogenesis. Downstream effects include the inhibition of osteoclastogenesis through metabolic reprogramming (glycolysis, oxidative phosphorylation, and glutamine metabolism). Overall, the FXR and Wnt pathways integrate to coordinate bone formation and resorption
